Emerging roles of cystathionine Beta-synthase in various forms of cancer
Emerging roles of cystathionine β-synthase in various forms of cancer. Kelly Ascenção, et al. Redox Biol. 2022 Jul;53:102331. PMC9168780, F10

The various roles of H2S in the stimulation of cells signaling in cancer cells. H2S can stimulate the PI3K/Akt pathway through: (a) stimulation of Akt via induction of the phosphorylation of its active site (Ser493) (probably via the activation of intermediary kinases); (b) inhibition of Phosphatase and Tensin homolog (PTEN) - an essential counterregulatory enzyme of the PI3K pathway - via sulfhydration of Cys124 or Cys71 and (c) inhibition of the activity of PTP1B (another counterregulatory enzyme in the PI3K pathway) via sulfhydration at Cys215 (Pathway #1). All of these actions result in increased PIP3 levels. H2S can stimulate ERK1/2 pathway through: ERK1/2 phosphorylation; RAF phosphorylation that, in turn, can phosphorylate MEK1; sulfhydration of MEK1 (at Cys341). MEK1 activation, in turn, leads to the phosphorylation of ERK1/2 and translocation of ERK1/2 into the nucleus to stimulate ERK1/2 mediated downstream signaling; KATP channels opening and PKC activation resulting in downstream ERK1/2 activation (Pathway #2). H2S can stimulate mTOR pathway through: mTOR phosphorylation; AMPK phosphorylation via sulfhydration of liver kinase B1 (LKB1) leading to phosphorylation at Ser428 and/or to the activation of calcium/calmodulin-activated protein kinase 2 (CaMKK2), the phosphorylate AMPK can, in turn, phosphorylate mTOR resulting in downstream mTOR activation (Pathway #3). The PI3K/Akt, ERK1/2 and mTOR pathways activation result in the activation of both proliferative and cytoprotective downstream pathways.

Candidate Homo sapiens genes, from OCR of the figure and alias matching: PTEN, CBS, CAMKK2, MTOR
